Relations of Homo sapiens SMN2 in Comparative Toxicogenomics Database, through Pathway Commons
Pathway Commons computed the links between genes from records about chemicals. Many just mean that two genes share a chemical or a treatment in the cited papers.

SMN2 has its state changed by CAPN1; CAPN7; CTSB; CTSL; OGA.
SMN2 is affected by (-)-epigallocatechin 3-gallate [PMID 17962980]; 5-fluorouracil [PMID 16101138]; Arsenic [PMID 25304211]; Resveratrol [PMID 17962980]; aloxistatin [PMID 30910806]; amikacin [PMID 19150990]; benzo[a]pyrene [PMID 27901495]; cadmium dichloride [PMID 18261755]; caffeine [PMID 35688186]; cisplatin [PMID 27594783]; colforsin daropate hydrochloride [PMID 19150990]; copper(II) sulfate [PMID 19549813]; curcumin [PMID 17962980]; enzyme inhibitor [PMID 23301498]; ethylisopropylamiloride [PMID 17924536]; geneticin [PMID 19150990]; paracetamol [PMID 26690555]; paraquat [PMID 27111068]; tobramycin [PMID 19150990]; valproic acid [PMID 19150990].